A compound

## Properties
  Formula: C24H22O13
  Exact mass: 518.1060
  Mol weight: 518.42

## Reactions
  Genistin + Malonyl-CoA <=> this compound + CoA (R07757, EC 2.3.1.115)

## Pathways
  Isoflavonoid biosynthesis (map00943)

## Classification
  Lipids > PK  Polyketides > PK12 Flavonoids > PK1205 Isoflavonoids
  Phytochemical compounds > Flavonoids > Isoflavonoids > Isoflavones
  Glycosides > O-glycosides > Flavonoid glycosides > Isoflavones
  Dietary phytochemicals [br08012.html] > Flavonoids

This compound is Malonylgenistin.
KEGG compound C16192

## Cross-references
  PubChem: 47205500
  LIPIDMAPS: LMPK12050173
  KNApSAcK: C00010110
  NIKKAJI: J485.134J
